CPD-171 (cpd24353) in ModelSEED biochemistry

formula C86H142O9P, charge -1, mass 1350.0; SMILES CC(C)=CCC/C(C)=C/CC/C(C)=C/CC/C(C)=C\CC/C(C)=C\CC/C(C)=C\CC/C(C)=C\CC/C(C)=C\CC/C(C)=C\CC/C(C)=C\CC/C(C)=C\CC/C(C)=C\CC/C(C)=C\CC/C(C)=C\CC/C(C)=C\CCC(C)CCOP(=O)([O-])O[C@@H]1O[C@H](CO)[C@@H](O)[C@H](O)[C@@H]1O; InChIKey YRJQNWAWJNIMPJ-NWNWEXASSA-M

Synonyms: D-mannose, ester with dolichol dihydrogen phosphate; Dolichol, beta-D-mannopyranose deriv.; a dolichyl beta-D-mannosyl phosphate; beta-D-mannopyranose, 1-ester with dolichol dihydrogen phosphate; dolichol monophosphate mannose; dolichyl D-mannosyl phosphate; dolichyl mannopyranosyl phosphate; dolichyl mannosyl phosphate

MetaCyc CPD-171

Formed in:
- GDP-mannose + DOLICHOLP <=> GDP + CPD-171 (rxn17615, EC 2.4.1.83)
- GDP-mannose + Dolichyl phosphate <=> GDP + CPD-171 (rxn32448, EC 2.4.1.83)
- CPD-171 [inside] <=> CPD-171 [outside] (rxn32904)
Consumed in:
- CPD-171 + General-Protein-Substrates <=> DOLICHOLP + O-D-MANNOSYL-PROTEIN (rxn17495, EC 2.4.1.109)
- H2O + CPD-171 <=> H+ + DOLICHOLP + MANNOSE (rxn17878, EC 3.1.4.49)
- CPD-171 + CPD-5164 <=> H+ + CPD-5165 + DOLICHOLP (rxn24087, EC 2.4.1.258)
- CPD-171 + CPD-5165 <=> H+ + CPD-5166 + DOLICHOLP (rxn24089, EC 2.4.1.259)
- CPD-171 + CPD-5166 <=> H+ + CPD-5167 + DOLICHOLP (rxn24091, EC 2.4.1.260)
- CPD-171 + CPD-5167 <=> H+ + CPD-5168 + DOLICHOLP (rxn24093, EC 2.4.1.261)
- H2O + CPD-171 <=> D-Mannose + Dolichyl phosphate (rxn33289, EC 3.1.4.49)
- CPD-171 + Protein-L-serine-or-L-threonine <=> H+ + DOLICHOLP + O-D-MANNOSYL-PROTEIN (rxn46652, EC 2.4.1.109)